Type: small molecule
Organism: Homo sapiens

Curated causal relations that act on it:
SIRT1 (NAD-dependent protein deacetylase sirtuin-1) up-regulates the quantity of [this small molecule] by chemical modification.
  Evidence (PMID 18662546; Homo sapiens): The SIRT1 catalytic reaction involves the breakdown of one NAD+ molecule for each deacetylated acetyl lysine and the generation of nicotinamide and O-acetyl-ADP-ribose.

MACROD2 (ADP-ribose glycohydrolase MACROD2) down-regulates the quantity of [this small molecule] by chemical modification.
  Evidence (PMID 32257385; Homo sapiens): MACROD2 is a protein-coding gene located at a fragile site on human chromosome 20. The MACROD2 protein is a deacetylase involved in the removal of ADP-ribose from mono-ADP-ribosylated proteins

Regulated entity: 2''-O-acetyl-ADP-D-ribose(2-)
Identifier: CHEBI:83767